Automatic matches of the figure's words to Homo sapiens gene names (unchecked): PIK3CA, PIK3CB, PIK3CD, PIK3CG, PIK3R3, PIK3R4, PIK3R5, PIK3R6, PIK3R1, PIK3R2, AKT1, AKT2, AKT3, GAPDH, GAPDHP44, SETD2, HIF1A, TSPO, DEF6, TRAPPC9

Caption: Regulatory mechanisms of GAPDH by insulin and hypoxia. Insulin and hypoxia stimulate GAPDH gene expression and activate PI3K/AKT pathway. Active AKT phosphorylates GAPDH and induces drug resistance, proliferation, and tumor formation of cancer cells. Overexpressed GAPDH interacts with active AKT and sustains enzyme activity. GAPDH, glyceraldehyde-3-phosphate dehydrogenase; IBP, insulin-binding protein; IRE, insulin response elements; HRE, hypoxia response elements; HIF-1α, hypoxia inducible factor-1α.
Paper: Critical protein GAPDH and its regulatory mechanisms in cancer cells. Jin-Ying Zhang, et al. Cancer Biol Med. 2015 Mar;12(1):10-22. PMC4383849, F1
Pathway figure: Regulatory mechanisms of GAPDH by insulin and hypoxia
